Relations of Homo sapiens GAB4 in Comparative Toxicogenomics Database, through Pathway Commons

GAB4 is affected by benzo[a]pyrene [PMID 27901495].